Pathway figure: Induction of ferroptosis through the photocatalytic activation of A6-FS/BiVO4 DMSNs and cascadic control of antioxidant pathway (GPX4/xCT axis) for target therapy of KRAS mutant colorectal cancer
Paper: KRAS mutant colon cancer-targeted induction of ferroptosis via photocatalytic activation of BiVO4-embedded silica nano with cascadic downregulation of GPX4/xCT axis. Yixin Jiang, et al. Acta Pharm Sin B. 2025 Sep;15(9). PMC12491713, S1
Possible Homo sapiens genes, matched automatically to the figure's text: CD44, LINC02702, KRAS, GPX4

Caption: Induction of ferroptosis through the photocatalytic activation of A6-FS/BiVO4 DMSNs and cascadic control of antioxidant pathway (GPX4/xCT axis) for target therapy of KRAS mutant colorectal cancer. The cascadic induction ferroptosis; CD44-specific KRAS mutant CRC targeting via A6-peptide, Photocatalytic activation of A6-FS/BiVO4 DMSNs and ROS generation, Photo-responsive release of ferrous iron from benzoyl ferrocene (F), ROS-responsive release of sorafenib (S) and downregulation of cellular antioxidant enzymes (xCT and GPX4), Fenton reaction-associated ferroptosis of KRAS mutant CRC cells
